# Emitefur (USAN/INN)
KEGG drug D03987

Properties:
- Formula: C28H19FN4O8
- Exact mass: 558.1187
- Mol weight: 558.47

Efficacy:
- Antineoplastic, Antimetabolite

Comment:
- Treatment of stomach, colorectal, breast, non-small cell lung, and pancreatic cancers (inhibits DNA synthesis and RNA function)

Cross-references:
- CAS: 110690-43-2
- PubChem: 47205970
- LigandBox: D03987
- NIKKAJI: J365.812K
